PDIA3P1 (Homo sapiens): relations recorded in Comparative Toxicogenomics Database

PDIA3P1 is affected by acrylamide [PMID 32763439]; aflatoxin B1 [PMID 27153756]; benzo[a]pyrene [PMID 27901495]; sodium arsenite [PMID 34032870]; thapsigargin [PMID 29453283]; tunicamycin [PMID 29453283].